Diterpenes, Clerodane
Homo sapiens, Comparative Toxicogenomics Database, MeSH D045785

Diterpenes, Clerodane results in decreased expression of protein:
- CCND1 (PMID 27806920)

Effects on cell and tissue processes:
- Diterpenes, Clerodane results in increased positive regulation of cell death, in Hep G2 Cells (PMID 27806920)
- Diterpenes, Clerodane results in decreased positive regulation of cell population proliferation, in Hep G2 Cells (PMID 27806920)
- Diterpenes, Clerodane results in decreased positive regulation of ERK1 and ERK2 cascade, in Hep G2 Cells (PMID 27806920)
- Diterpenes, Clerodane results in decreased positive regulation of G1/S transition of mitotic cell cycle, in Hep G2 Cells (PMID 27806920)
